MNXR149634: R06573

Reaction: H(+) + O2 + NADPH + (E)-coniferol = NADP(+) + (E)-5-hydroxyconiferyl alcohol + H2O
Mass and charge balanced.
Compounds:
- H(+) (MNXM1; mnx:PROTON), H, charge 1, SMILES [H+]
- O2 (MNXM735438; chebi:15379), O2, charge 0, SMILES O=O
- NADPH (MNXM738702; chebi:57783), C21H26N7O17P3, charge -4, SMILES NC(=O)C1=CN([C@@H]2O[C@H](COP(=O)([O-])OP(=O)([O-])OC[C@H]3O[C@@H](N4C=NC5=C4N=CN=C5N)[C@H](OP(=O)([O-])[O-])[C@@H]3O)[C@@H](O)[C@H]2O)C=CC1
- (E)-coniferol (MNXM880; chebi:17745), C10H12O3, charge 0, SMILES COC1=CC(/C=C/CO)=CC=C1O
- NADP(+) (MNXM5; chebi:58349), C21H25N7O17P3, charge -3, SMILES NC(=O)C1=CC=C[N+]([C@@H]2O[C@H](COP(=O)([O-])OP(=O)([O-])OC[C@H]3O[C@@H](N4C=NC5=C4N=CN=C5N)[C@H](OP(=O)([O-])[O-])[C@@H]3O)[C@@H](O)[C@H]2O)=C1
- (E)-5-hydroxyconiferyl alcohol (MNXM735225; chebi:31135), C10H12O4, charge 0, SMILES COC1=C(O)C(O)=CC(/C=C/CO)=C1
- H2O (WATER; mnx:WATER), H2O, charge 0, SMILES [H]O[H]
EC numbers: 1.14.13.-

The same reaction in each source database:
- KEGG R06573: Coniferyl alcohol + NADPH + H+ + Oxygen <=> 5-Hydroxyconiferyl alcohol + NADP+ + H2O
- ModelSEED rxn04427 (R06573): NADPH + O2 + H+ + Coniferol = H2O + NADP + 5-Hydroxyconiferyl alcohol
- ModelSEED rxn21829 (RXN-1144.v): NADPH + O2 + H+ + Coniferol = H2O + NADP + 5-Hydroxyconiferyl alcohol
- ModelSEED rxn33211 (rxn905_r): NADPH + O2 + H+ + Coniferol = H2O + NADP + 5-Hydroxyconiferyl alcohol
